F-type H+-transporting ATPase subunit gamma
KEGG ortholog K02115
Symbol: ATPF1G, atpG

Pathways
* Oxidative phosphorylation (map00190)
* Photosynthesis (map00195)
* Metabolic pathways (map01100)

Modules
* F-type ATPase, prokaryotes and chloroplasts (M00157)

Functional classification
* KEGG Orthology (KO) > Brite Hierarchies > Protein families: metabolism > Photosynthesis proteins
* Photosynthesis proteins > Photosystem and electron transport system > F-type ATPase [OT]

Genes in model organisms
* Arabidopsis thaliana (thale cress): ATPC2, ATPC1
* Escherichia coli K-12 MG1655: atpG
* Bacillus subtilis subsp. subtilis 168: atpG
* Oryza sativa japonica (Japanese rice): 4343366
* Mycobacterium tuberculosis H37Rv: atpG
* Pseudomonas aeruginosa PAO1: atpG
* Synechocystis sp. PCC 6803: atpC

Cross-references
* COG: COG0224
* TC: 3.A.2.1

References
* Lill H and Nelson N. The atp1 and atp2 operons of the cyanobacterium Synechocystis sp. PCC 6803. Plant Mol Biol 17:641-52 (1991) PMID:1832989 [Synechocystis]
* Werner S et al. The primary structure of the gamma-subunit of the ATPase from Synechocystis 6803. FEBS Lett 261:204-8 (1990) PMID:2137788 [Synechocystis]
